NAD(+) biosynthesis in Escherichia coli O81 (strain ED1a)

Class: Cofactor biosynthesis

Sub-pathway: NAD(+) from deamido-NAD(+) (ammonia route)
Step 1 of 1: NH(3)-dependent NAD(+) synthetase, gene nadE (ECED1_1942), UniProt B7MVL9, EC 6.3.1.5
  deamido-NAD(+) + NH4(+) + ATP = AMP + diphosphate + NAD(+) + H(+) [RHEA:21188]
  Function: Catalyzes the ATP-dependent amidation of deamido-NAD to form NAD. Uses ammonia as a nitrogen source.
  Evidence for the pathway: by sequence model

Sub-pathway: nicotinate D-ribonucleotide from nicotinate
Step 1 of 1: Nicotinate phosphoribosyltransferase, gene pncB (ECED1_0961), UniProt B7MS49, EC 6.3.4.21
  5-phospho-alpha-D-ribose 1-diphosphate + nicotinate + ATP + H2O = nicotinate beta-D-ribonucleotide + ADP + phosphate + diphosphate [RHEA:36163]
  Function: Catalyzes the synthesis of beta-nicotinate D-ribonucleotide from nicotinate and 5-phospho-D-ribose 1-phosphate at the expense of ATP.
  Evidence for the pathway: by sequence model

Sub-pathway: quinolinate from iminoaspartate
Step 1 of 1: Quinolinate synthase, gene nadA (ECED1_0711), UniProt B7MPN4, EC 2.5.1.72
  iminosuccinate + dihydroxyacetone phosphate => quinolinate + phosphate + 2 H2O + H(+) [RHEA:25888]
  Cofactors: [4Fe-4S] cluster
  Location: Cytoplasm
  Evidence for the pathway: by sequence model
